MNXR197586: (R)-2-hydroxybutane-1,2,4-tricarboxylate hydro-lyase [(1R,2S)-1-hydroxybutane-1,2,4-tricarboxylate-forming]

Reaction: (2R)-homocitrate (MNXM1363997) = (2R,3S)-homoisocitrate (MNXM984)
Mass and charge balanced.
Compounds:
- (2R)-homocitrate (MNXM1363997; chebi:58884), C7H7O7, charge -3, SMILES O=C([O-])CC[C@@](O)(CC(=O)[O-])C(=O)[O-]
- (2R,3S)-homoisocitrate (MNXM984; chebi:15404), C7H7O7, charge -3, SMILES O=C([O-])CC[C@H](C(=O)[O-])[C@@H](O)C(=O)[O-]
EC numbers: 4.2.1.114 (methanogen homoaconitase)

The same reaction in each source database:
- KEGG R09720 ((R)-2-hydroxybutane-1,2,4-tricarboxylate hydro-lyase [(1R,2S)-1-hydroxybutane-1,2,4-tricarboxylate-forming]): (R)-2-Hydroxybutane-1,2,4-tricarboxylate <=> Homoisocitrate
- MetaCyc RXN-13722: (2R)-homocitrate => (1R,2S)-homoisocitrate
- Rhea 32303: (2R)-homocitrate = (2R,3S)-homoisocitrate
- ModelSEED rxn16566 ((R)-2-hydroxybutane-1,2,4-tricarboxylate hydro-lyase [(1R,2S)-1-hydroxybutane-1,2,4-tricarboxylate-forming]; R09720): Homocitrate = Homoisocitrate
